TBL3 (transducin (beta)-like 3)
Signalling relations curated in SPIKE. Organism: Homo sapiens.

- Interacts with: NR2E3 (IP) [PMID 17255935]; AURKB (IP) [PMID 16169070]; SFN (IP) [PMID 16189514]; DHX30 (IP) [PMID 17255935]; ITSN2 (IP) [PMID 16169070]; USP11 (IP) [PMID 16169070]; APPBP2 (IP) [PMID 16189514]; URM1 (Y2H) [PMID 16169070, 17145710]; RBBP7 (IP) [PMID 17255935]; CACNB4 (IP) [PMID 16169070]